A lipid-related gene of Drosophila melanogaster (LIPID MAPS Proteome Database).

Similarity: Belongs to the acyl-CoA oxidase family.
GO function: acyl-CoA dehydrogenase activity (IEA); acyl-CoA oxidase activity (IEA); flavin adenine dinucleotide binding (IEA)
GO process: fatty acid beta-oxidation (IEA)
GO component: peroxisome (IDA)
Domains: Acyl-CoA dehydrogenase/oxidase C-terminal; Acyl-CoA dehydrogenase/oxidase, N-terminal and middle domain; Acyl-CoA oxidase; Acyl-CoA oxidase, C-terminal; Acyl-CoA oxidase/dehydrogenase, central domain

The entry described above is CG17544, CG17544 gene product from transcript CG17544-RA (Drosophila melanogaster).